MNXR113194: 1,1'-dihydroxy-1,1',2,2'-tetrahydrolycopene hydro-lyase (1-hydroxy-1,2-dihydrolycopene-forming)

Reaction: rhodopin + H2O = 1,1'-dihydroxy-1,1',2,2'-tetrahydrolycopene
Mass and charge balanced.
EC numbers: 4.2.1.131 (carotenoid 1,2-hydratase)

The same reaction in each source database:
- KEGG R09790 (1,1'-dihydroxy-1,1',2,2'-tetrahydrolycopene hydro-lyase (1-hydroxy-1,2-dihydrolycopene-forming)): 1,1'-Dihydroxylycopene <=> 1-Hydroxy-1,2-dihydrolycopene + H2O
- MetaCyc RXN-12722: 1,1'-dihydroxy-1,1',2,2'-tetrahydrolycopene <= rhodopin + H2O
- Rhea 31611: 1,1'-dihydroxy-1,1',2,2'-tetrahydrolycopene = rhodopin + H2O
- ModelSEED rxn16632 (1,1'-dihydroxy-1,1',2,2'-tetrahydrolycopene hydro-lyase (1-hydroxy-1,2-dihydrolycopene-forming); CrtC; R09790; carotenoid 1,2-hydratase; lycopene hydro-lyase (1-hydroxy-1,2-dihydrolycopene-forming)): 1,1'-Dihydroxy-1,1',2,2'-tetrahydrolycopene = H2O + Rhodopin
